Hh signaling pathway ( Hedgehog signaling pathway )
Source: INOH, through Pathway Commons. Organism: Homo sapiens.
Genes (5): BOC, CDON, DHH, IHH, SHH
The pairs below are inferred automatically from reactions and complexes. Any citations are for those, not for the pair itself. Where INOH names a whole class, such as kinases, every member is listed, tested or not.

Relations between its molecules:
Found in complexes with one another: BOC, DHH [PMID 18794898].
Found in complexes with one another: BOC, IHH [PMID 18794898].
Found in complexes with one another: BOC, SHH [PMID 18794898].
Found in complexes with one another: CDON, DHH [PMID 18794898].
Found in complexes with one another: CDON, IHH [PMID 18794898].
Found in complexes with one another: CDON, SHH [PMID 18794898].